Relations of Homo sapiens FAM106C in Comparative Toxicogenomics Database, through Pathway Commons

FAM106C is affected by Lactic Acid [PMID 30851411]; cadmium atom [PMID 24376830]; pentanal [PMID 26079696]; propanal [PMID 26079696]; valproic acid [PMID 29154799].